Organism: Salmonella paratyphi B (strain ATCC BAA-1250 / SPB7)

Sub-pathway: NH(3) and pyruvate from D-alanine
Step 1 of 1: D-amino acid dehydrogenase, gene dadA (SPAB_01416), UniProt A9MVW7, EC 1.4.99.-
  a D-alpha-amino acid + A + H2O = a 2-oxocarboxylate + AH2 + NH4(+) [RHEA:18125]
  Cofactors: FAD

Pathway: D-alanine degradation (amino-acid degradation) in Salmonella paratyphi B (strain ATCC BAA-1250 / SPB7).
